A compound

Properties:
Formula: C32H39O20
Exact mass: 743.2035
Mol weight: 743.64

Reactions:
p-Coumaroyl-D-glucose + this compound <=> beta-D-Glucose + Cyanidin 3-O-[6-O-(6-O-4-hydroxycinnamoyl-beta-D-glucosyl)-2-O-beta-D-xylosyl-beta-D-galactoside] (R10236, EC 2.3.1.213)

Classification:
Lipids > PK  Polyketides > PK12 Flavonoids > PK1201 Anthocyanidins
Glycosides > O-glycosides > Anthocyanin glycosides > Glycosylated cyanidin

Name of this compound: Cyanidin 3-O-(6''-glucosyl-2''-xylosylgalactoside)
KEGG compound C08612
Also called: Cyanidin 3-O-(6-O-beta-D-glucosyl-2-O-beta-D-xylosyl-beta-D-galactoside)

Cross-references:
CAS: 60029-67-6
PubChem: 10805
ChEBI: 27898
LIPIDMAPS: LMPK12010099
J-GLOBAL: J2.766.313C
